POLR2K (polymerase (RNA) II (DNA directed) polypeptide K, 7.0kDa)
Signalling relations curated in SPIKE. Organism: Homo sapiens.

Member of: RNA Polymerase II holoenzyme complex (unphosphoryl (complex); RNA Polymerase II holoenzyme complex (hypophosphor (complex); RNA Polymerase I Holoenzyme (Human) (complex); RNA Polymerase III Holoenzyme (complex); RNA polymerase II (complex)
Interacts with: MED10 (Y2H) [PMID 17145710]; BRCA1 (IP) [PMID 16713569]